EC 3.2.1.52: beta-N-acetylhexosaminidase (BRENDA) (part 7 of 23)
Reaction: hydrolysis of terminal non-reducing N-acetyl-D-hexosamine residues in N-acetyl-beta-D-hexosaminides

Metals and ions:
- no effect by 1 mM iodoacetamide; Sotalia fluviatilis [Gomes Junior 2010]
- not influenced by Ca2+, K+, Fe3+, Mg2+, and Zn2+; Palaemon carinicauda [Sun 2018]
- not influenced by Ni2+, K+, and Na+; Streptomyces alfalfae [Lv 2019]
- the addition of divalent metal ions has no effect on the enzymatic activity; Stackebrandtia nassauensis [Wang 2019]
- Ag+ (activates 15% at 1 mM); Sotalia fluviatilis [Gomes Junior 2010]
- AlCl3 (5 mM, activation to 124%); Zea mays [Oikawa 2003]
- Ba2+ (activates 22% at 1 mM); Sotalia fluviatilis [Gomes Junior 2010]
- BaCl2 (1 mM, 1.4fold activation); Palythoa caribaeorum [Souza 2008]
- Ca2+ (1 mM, activation of isoenzyme I to 110.8% of control); Capsicum annuum [Jagadeesh 2002]
- Ca2+ (activates 22% at 1 mM); Sotalia fluviatilis [Gomes Junior 2010]
- CaCl2 (5 mM, activation to 116%); Zea mays [Oikawa 2003]
- Co2+ (104% activity at 1 mM); Streptomyces alfalfae [Lv 2019]
- Co2+ (about 130% activity at 10 mM); Palaemon carinicauda [Sun 2018]
- Cu2+ (activates 13% at 1 mM); Sotalia fluviatilis [Gomes Junior 2010]
- Fe3+ (129% activity at 1 mM); Streptomyces alfalfae [Lv 2019]
- K+ (slightly activating at 1-50 mM); Lactococcus lactis [Nguyen 2012]
- KCl (5 mM, activation to 111%); Zea mays [Oikawa 2003]
- Li+ (activates 20% at 1 mM); Sotalia fluviatilis [Gomes Junior 2010]
- Mg2+ (1 mM, activation of isoenzyme I to 109.5% of control); Capsicum annuum [Jagadeesh 2002]
- Mg2+ (10 mM, 10% enhancement of activity, Chi-I); Salinivibrio costicola [Aunpad 2007]
- Mg2+ (10 mM, 10% enhancement of activity, Chi-II); Salinivibrio costicola [Aunpad 2007]
- Mg2+ (121% activity at 1 mM); Streptomyces alfalfae [Lv 2019]
- MgCl2 (1 mM, 1.17fold activation); Palythoa caribaeorum [Souza 2008]
- Mn2+ (111% activity at 1 mM); Streptomyces alfalfae [Lv 2019]
- Mn2+ (about 120% activity at 10 mM); Palaemon carinicauda [Sun 2018]
- Na+ (slightly activating at 1-50 mM); Lactococcus lactis [Nguyen 2012]
- Na2SeO4 (1 mM, 1.45fold activation); Palythoa caribaeorum [Souza 2008]
- Na2SeO4 (activates 16% at 1 mM); Sotalia fluviatilis [Gomes Junior 2010]
- NaCl (salinity optimum at 1-2% NaCl, retains more than 80% of its activity at 3-5% NaCl and more than 50% residual activity at 14% NaCl, The enzyme can also well function in absence of NaCl, Chi-I); Salinivibrio costicola [Aunpad 2007]
- NaCl (salinity optimum at 1-2% NaCl, retains more than 80% of its activity at 3-5% NaCl and more than 50% residual activity at 14% NaCl, The enzyme can also well function in absence of NaCl, Chi-II); Salinivibrio costicola [Aunpad 2007]
- phosphate (activates 17% at 1 mM); Sotalia fluviatilis [Gomes Junior 2010]
- Zn2+ (activates 33% at 1 mM); Sotalia fluviatilis [Gomes Junior 2010]

Activators (+):
- concentration and specific activity of total HEX and isoenzyme A are significantly higher in the serum and urine of pancreatic cancer patients in comparison with the concentration and specific activity in the serum and urine of healthy people. Specific activity of isoenzyme B in serum and urine has a tendency to increase in comparison to the control; Homo sapiens [Szajda 2008]
- higher activity of the enzyme in laryngeal cancer specimens compared with that in healthy tissue; Homo sapiens [Olszewska 2009]
- nagB is transcribed when SUWA-9 cells are grown in the presence of colloidal chitin, but not glucose; Aeromonas hydrophila [Lan 2008]
- structural elements of substrates, the 2-acetamido group and the beta-glycoside bond linkage, are essential for its activity. Transcriptional level increases dramatically before the molting stage; Ostrinia furnacalis [Yang 2008]
- total HEX activity increases by the 100th day after postpartum as compared to the 21st day after postpartum. Activity of HEX B significantly increases by the 100th day of lactation as compared to the 21st day; Homo sapiens [Dudzik 2008]
- 2-mercaptoethanol (blocks inhibition by Hg2+-ions); Pisum sativum [Harley 1987]
- acetate (untreated, concentration of 50 mM: activity reaches 170%); Mycobacterium leprae [Wheeler 1982]
- bovine serum albumin; Homo sapiens, Bos taurus [Verpoorte 1974, Verpoorte 1972]
- bovine serum albumin (N-acetylgalactosaminidase, stimulation up to 4fold, stimulation of GM2-hydrolysis, effect on N-acetylglucosaminidase only slight); Rattus norvegicus [Izumi 1983]
- bovine serum albumin (at 5% both hexosaminidase activities of forms II and I are increased 2- and 1.5fold); Trigonella foenum-graecum [Bouquelet 1978]
- bovine serum albumin (prevents loss of activity caused by dilution); Ovis aries [Woollen 1961]
- Ca2+ (beta-NAHA-II); Pisum sativum [Harley 1987]
- Ca2+ (concentration of 4.0 mM: activity reaches 171%); Geobacillus stearothermophilus [Sakai 1994]
- chondroitin 4-sulfate (0.025 mg/ml, 1.19fold activation); Palythoa caribaeorum [Souza 2008]
- chondroitin 6-sulfate (0.025 mg/ml, 1.35fold activation); Palythoa caribaeorum [Souza 2008]
- chondroitin 6-sulfate (51% activation at 3 mM); Sotalia fluviatilis [Gomes Junior 2010]
- cysteine; Bos taurus [Khar 1977]
- cysteine (prevents inhibition by Ag2+-ions); Homo sapiens [Verpoorte 1974]
- cysteine (prevents inhibition by Hg2+-ions); Pisum sativum, Homo sapiens [Harley 1987, Verpoorte 1974]
- D-fructose (58% activation at 3 mM); Sotalia fluviatilis [Gomes Junior 2010]
- D-galactosamine (concentration of 100 mM: activity reaches 140%); Geobacillus stearothermophilus [Sakai 1994]
- D-galactosamine (with 30 mM the activity of liver and brain enzymes reaches 135% and 114.3%); Homo sapiens [Potier 1979]
- D-galactose (80% activation at 3 mM); Sotalia fluviatilis [Gomes Junior 2010]
- D-glucosamine (concentration of 30 mM: activity reaches 140%); Geobacillus stearothermophilus [Sakai 1994]
- D-glucosamine (with 30 mM the activity of liver and brain enzymes reaches 135% and 110.7%); Homo sapiens [Potier 1979]
- D-glucose (64% activation at 3 mM); Sotalia fluviatilis [Gomes Junior 2010]
- D-glucuronic acid (65% activation at 3 mM); Sotalia fluviatilis [Gomes Junior 2010]
- diethyldicarbonate (37% activation at 1 mM); Sotalia fluviatilis [Gomes Junior 2010]
- dithioerythritol (presence decreases extent of inactivation by Hg2+, Ag2+, thimerosal or p-hydroxymercuribenzoate); Rattus norvegicus [Mian 1979]
- dithiothreitol (stimulates N-acetylglucosaminidase even at low concentrations); Rattus norvegicus [Izumi 1983]
- EDTA (0.0075 mM: activity reaches 110.0%); Bombyx mori [Koga 1986]
- EDTA (1 and 20 mM causes 10% stimulation); Bacillus sp. (in: Bacteria) [Berkeley 1973]
- EDTA (1 mM, activation of isoenzyme I to 115.2% of control); Capsicum annuum [Jagadeesh 2002]
- Fe2+ (concentration of 0.6 mM: activity reaches 204%); Geobacillus stearothermophilus [Sakai 1994]
- Fe2+ (stimulates both hexosaminidase activities of form I); Trigonella foenum-graecum [Bouquelet 1978]
- Fe3+ (stimulates galactosaminidase activitiy of form I); Trigonella foenum-graecum [Bouquelet 1978]
- glutathione (1 mM leads to moderate stimulation of p-chloromercuribenzoate-treated enzyme, no effect alone); Oryctolagus cuniculus [Farooqui 1980]
- glutathione (presence decreases extent of inactivation by Hg2+, Ag2+, thimerosal or p-hydroxymercuribenzoate); Rattus norvegicus [Mian 1979]
- Glycopeptide (dimeric); Escherichia coli [Yem 1976]
- GM12 activator protein; Homo sapiens [Lemieux 2006]
- heparin (60% activation at 3 mM); Sotalia fluviatilis [Gomes Junior 2010]
- Human serum albumin; Homo sapiens [Verpoorte 1974]
- L-cysteine (concentrations of 0.05, 0.1, 0.4 and 0.7 mM are needed to reactivate both hexosaminidase activities of forms I, II, III and IV); Trigonella foenum-graecum [Bouquelet 1978]
- L-cysteine (presence decreases extent of inactivation by Hg2+, Ag2+, thimerosal or p-hydroxymercuribenzoate); Rattus norvegicus [Mian 1979]
- lactose (71% activation at 3 mM); Sotalia fluviatilis [Gomes Junior 2010]
- low molecular weight protein (restores the enzyme's ability to hydrolyze GM2 in high ionic strength); Mugil cephalus [DeGaspari 1988]
- maltose (56% activation at 3 mM); Sotalia fluviatilis [Gomes Junior 2010]
- Mg2+; Rhipicephalus microplus [Del Pino 1999]
- Mg2+ (beta-NAHA-II); Pisum sativum [Harley 1987]
- Mn2+; Rhipicephalus microplus, Bipolaris sorokiniana [Del Pino 1999, Geimba 1998]
- Mn2+ (beta-NAHA-II); Pisum sativum [Harley 1987]
- N-acetyl-glucosamine (0.05% (w/v)); Cellulomonas fimi [Mayer 2006]
- N-acetylgalactosamine (9% activation at 3 mM); Sotalia fluviatilis [Gomes Junior 2010]
- N-acetylglucosamine (0.05% (w/v)); Cellulomonas fimi [Mayer 2006]
- N-acetylglucosamine (38% activation at 3 mM); Sotalia fluviatilis [Gomes Junior 2010]
- N-benzyl-2-acetamido-1,2,4-trideoxy-1,4-imino-L-arabinitol (enhancement of beta-N-acetylhexosaminidase B activity at higher concentrations of inhibitor, whereas beta-N-acetylhexosaminidase A and/or beta-N-acetylhexosaminidase S activity are increased at much lower concentrations); Homo sapiens [Rountree 2009]
- N-ethylmaleimide (38% activation at 1 mM); Sotalia fluviatilis [Gomes Junior 2010]
- N-ethylmaleimide (N-acetylgalactosaminidase); Rattus norvegicus, Bos taurus [Frohwein 1967]
- NaCl (0.3-1.0 M causes activation of about 140%); Turbo cornutus [Sakai 1993]
- NaCl (concentration of 0.2-1.5 M activates hydrolysis of p-nitrophenyl-beta-2-acetamido-2-deoxy-D-glucopyranoside and -galactosaminide about 40% and 80%); Mizuhopecten yessoensis [Sakai 1993]
- neutral N-acetylglucosaminidase (stimulates GM2-hydrolysis by N-acetylgalactosaminidase); Rattus norvegicus [Izumi 1983]
- Ni2+; Bipolaris sorokiniana [Geimba 1998]
- p-nitrophenyl-N-acetyl-beta-D-galactosaminide (presence at a concentration 10 times that of p-hydroxymercuribenzoate lowers loss of galactosaminidase-activity by 25.5%); Rattus norvegicus [Mian 1979]
- p-nitrophenyl-N-acetyl-beta-D-glucosaminide (presence at a concentration 50 times that of Hg2+, Ag+, thimerosal or p-hydroxymercuribenzoate reduces loss of glucosaminidase-activity by 20.5%); Rattus norvegicus [Mian 1979]
- Phenylmethylsulfonylfluoride (1 mM, 1.46fold activation); Palythoa caribaeorum [Souza 2008]
- PMSF (74% activation at 1 mM); Sotalia fluviatilis [Gomes Junior 2010]
- sucrose (44% activation at 3 mM); Sotalia fluviatilis [Gomes Junior 2010]
- taurocholate (concentrations of 0.05 M and 0.1 M cause 140% and 160% of activity); Homo sapiens [Den Tandt 1991]
- Triton X-100 (prevents loss of activity caused by dilution); Ovis aries [Woollen 1961]
- Zn2+ (concentration of 0.4 mM: activity reaches 142%); Geobacillus stearothermophilus [Sakai 1994]

Inhibitors (-):
- design and synthesis of acetamido tri- and tetra-hydroxyazepanes as potent and selective beta-N-acetylhexosaminidase inhibitors; Bos taurus, Canavalia sp. [Li 2009]
- high substrate concentrations, i.e. concentrations above 0.2 mM; Bombyx mori [Koga 1986]
- low inhibition with 2-acetamido-1,2-dideoxynojirimycin, streptozotocin, N-acetylglucosamine and N-acetylgalactosamine; Mus musculus [Gutternigg 2009]
- no inhibition by 1-deoxynojirimycin and 1,4-deoxy-1,4-imino-D-arabinitol; no inhibition by 2-acetamide-1,2-deoxynojirymycin, 1-deoxynojirimycin, and 1,4-deoxy-1,4-imino-D-arabinitol; Bombyx mori [Kokuho 2010]
- not inhibited by (Z)-3-methyl-2-(((E)-naphthalen-1-ylmethylene) hydrazono)thiazolidin-4-one; Ostrinia furnacalis [Yang 2018]
- not inhibited by EDTA, 2-mercaptoethanol, imidazole, iodoacetamide, or Triton X-100; Stackebrandtia nassauensis [Wang 2019]
- not inhibitory: EDTA; Carica papaya [Chen 2011]
- not: N-acetyl-D-galactosamine; Trametes cinnabarina [Ohtakara 1988]
- streptozotocin does not appear to act as an irreversible inhibitor; Homo sapiens [Macauley 2005]
- synthesis and development of GlcNAc-inspired iminocyclitiols as potent and selective N-acetyl-beta-hexosaminidase inhibitors, inhibitor enzyme interactions and binding structures, overview; Homo sapiens [Ho 2010]
- the addition of H2O2, 2-mercaptoethanol, urea, Triton X-100, N-ethylmaleimide or 2-iodoacetamide has no or little effect on the activities of the enzymes; Akkermansia muciniphila [Wang 2018]
- total HEX activity decreases by the 21st day of lactation in comparison to the 3rd day after postpartum. Total HEX activity significantly decreases by the 100th day of lactation, as compared to milk taken on the 3rd day of lactation. Activity of HEX A significantly decreases by the 21st and 100th day of lactation as compared to the 3rd day of lactation. The activity of HEX B significantly decreases on the 21st day of lactation as compared to activity in milk obtained on the 3rd day, and tends to decrease at the 100th day of lactation in comparison to the 3rd day; Homo sapiens [Dudzik 2008]
- (1E)-2-nitro-1H-indene-1,3(2H)-dione oxime; Homo sapiens [Tropak 2007b]
- (1Z)-2-nitro-1H-indene-1,3(2H)-dione oxime; Homo sapiens [Tropak 2007a]
- (2E)-3-(3,4-dihydroisoquinolin-2(1H)-yl)-2-(2-thienylcarbonyl)acrylonitrile; Homo sapiens [Tropak 2007a]
- (2R,3R,4R,5S)-1-butyl-2-(hydroxymethyl)piperidine-3,4,5-triol; Saccharolobus solfataricus [Ferrara 2014]
- (2Z)-2-[(2E)-[(naphthalen-1-yl)methylidene]hydrazinylidene]-3-(2-phenoxyethyl)-1,3-thiazolidin-4-one (56.4% inhibition at 0.1 mM); Ostrinia furnacalis [Yang 2018]
- (3aR,5R,6R,7R,7aR)-5-(hydroxymethyl)-2-methyl-5,6,7,7a-tetrahydro-3aH-pyrano[3,2-d][1,3]thiazole-6,7-diol; Streptomyces plicatus [Amorelli 2008]
- (3aR,5R,6S,7R,7aR)-3a-(aminomethyl)-5-(hydroxymethyl)-2-methyl-5,6,7,7a-tetrahydro-3aH-pyrano[3,2-d][1,3]thiazole-6,7-diol; Streptomyces plicatus [Amorelli 2008]
- (3aR,5R,6S,7R,7aR)-5-(hydroxymethyl)-2,3a-dimethyl-5,6,7,7a-tetrahydro-3aH-pyrano[3,2-d][1,3]thiazole-6,7-diol; Streptomyces plicatus [Amorelli 2008]
- (3aR,5R,6S,7R,7aR)-5-(hydroxymethyl)-2-methyl-5,6,7,7a-tetrahydro-3aH-pyrano[3,2-d][1,3]thiazole-6,7-diol; Streptomyces plicatus [Amorelli 2008]
- (3E)-1-methyl-3-([[3-(trifluoromethyl)phenyl]amino]methylene)-1H-thieno[3,2-c][1,2]thiazin-4(3H)-one 2,2-dioxide; Homo sapiens [Tropak 2007a]
- (3R,4R,5R,6S),N-(4,5,6-trihydroxyazepan-3-yl)-acetamide (68% inhibition at 1 mM); Bos taurus [Li 2009]
- (3R,4R,5R,6S)-N-(4,5,6-trihydroxy-azepan-3-yl)-acetamide (93% inhibition at 1 mM); Canavalia sp. [Li 2009]
- (3R,4S,5R,6R,7R),N-(3,5,6-trihydroxy-7-hydroxymethyl-azepan-4-yl)-acetamide (98% inhibition at 1 mM); Canavalia sp. [Li 2009]
- (3R,4S,5R,6R,7R),N-(3,5,6-trihydroxy-7-hydroxymethyl-azepan-4-yl)-acetamide (99% inhibition at 1 mM); Bos taurus [Li 2009]
- (3S,4R,5R,6R,7R),N-(3,5,6-trihydroxy-7-hydroxymethyl-azepan-4-yl)-acetamide (93% inhibition at 1 mM); Bos taurus [Li 2009]
- (3S,4R,5R,6R,7R),N-(3,5,6-trihydroxy-7-hydroxymethyl-azepan-4-yl)-acetamide (98% inhibition at 1 mM); Canavalia sp. [Li 2009]
- (3S,4R,5R,6R,7R),N-(4,5,6-trihydroxy-7-hydroxymethyl-azepan-3-yl)-acetamide (74% inhibition at 1 mM); Bos taurus [Li 2009]
- (3S,4R,5R,6R,7R),N-(4,5,6-trihydroxy-7-hydroxymethyl-azepan-3-yl)-acetamide (88% inhibition at 1 mM); Canavalia sp. [Li 2009]
- (3S,4R,5R,6R,7S),N-(3,5,6-trihydroxy-7-hydroxymethyl-azepan-4-yl)-acetamide (100% inhibition at 1 mM); Canavalia sp. [Li 2009]
- (3S,4R,5R,6R,7S),N-(3,5,6-trihydroxy-7-hydroxymethyl-azepan-4-yl)-acetamide (99% inhibition at 1 mM); Bos taurus [Li 2009]
- (3S,4R,5R,6S),N-(4,5,6-trihydroxyazepan-3-yl)-acetamide (99% inhibition at 1 mM); Bos taurus [Li 2009]
- (5R,6R,7R)-5-(hydroxymethyl)-2-methyl-6,7-dihydro-5H-pyrano[3,2-d][1,3]thiazole-6,7-diol; Streptomyces plicatus [Amorelli 2008]
- (N-acetyl-D-glucosamine)2 (non-competitive); Vibrio furnissii [Keyhani 1996]
- (N-acetyl-D-glucosamine)3-6 (competitive inhibition); Vibrio furnissii [Keyhani 1996]
- (Z)-2-(((E)-benzylidene)hydrazono)-3-((benzyloxy)methyl)thiazolidin-4-one (62.7% inhibition at 0.01 mM; 62.7% inhibition at 0.1 mM); Ostrinia furnacalis [Yang 2018]
- (Z)-2-(((E)-benzylidene)hydrazono)-3-(2-phenoxyethyl)thiazolidin-4-one (79.4% inhibition at 0.01 mM); Ostrinia furnacalis [Yang 2018]
- (Z)-2-(((E)-naphthalen-1-ylmethylene)hydrazono)-3-(2-phenoxyethyl) thiazolidin-4-one (56.4% inhibition at 0.01 mM); Ostrinia furnacalis [Yang 2018]
- (Z)-2-(((E)-naphthalen-1-ylmethylene)hydrazono)-3-(2-phenoxyethyl)thiazolidin-4-one (35.5% inhibition at 0.01 mM); Ostrinia furnacalis [Yang 2018]
- (Z)-2-(((E)-naphthalen-1-ylmethylene)hydrazono)-3-(prop-2-yn-1-yl) thiazolidin-4-one (8.8% inhibition at 0.1 mM); Ostrinia furnacalis [Yang 2018]
- (Z)-2-(((E)-naphthalen-1-ylmethylene)hydrazono)-3-(prop-2-yn-1-yl)thiazolidin-4-one (8.8% inhibition at 0.1 mM); Ostrinia furnacalis [Yang 2018]
- (Z)-3-((2-chlorothiazol-5-yl)methyl)-2-(((E)-naphthalen-1-ylmethylene)hydrazono) thiazolidin-4-one (39% inhibition at 0.1 mM); Ostrinia furnacalis [Yang 2018]
- (Z)-3-((2-chlorothiazol-5-yl)methyl)-2-(((E)-naphthalen-1-ylmethylene)hydrazono)thiazolidin-4-one (39% inhibition at 0.1 mM); Ostrinia furnacalis [Yang 2018]
- (Z)-3-((3,5-dimethylisoxazol-4-yl)methyl)-2-(((E)-naphthalen-1-ylmethylene)hydrazono) thiazolidin-4-one (34.5% inhibition at 0.1 mM); Ostrinia furnacalis [Yang 2018]
- (Z)-3-((3,5-dimethylisoxazol-4-yl)methyl)-2-(((E)-naphthalen-1-ylmethylene)hydrazono)thiazolidin-4-one (34.5% inhibition at 0.1 mM); Ostrinia furnacalis [Yang 2018]
- (Z)-3-((benzyloxy)methyl)-2-(((E)-(4-bromo naphthalen-1-yl)methylene)hydrazono) thiazolidin-4-one (43.7% inhibition at 0.01 mM); Ostrinia furnacalis [Yang 2018]
- (Z)-3-((benzyloxy)methyl)-2-(((E)-(4-bromonaphthalen-1-yl)methylene)hydrazono)thiazolidin-4-one (43.7% inhibition at 0.1 mM); Ostrinia furnacalis [Yang 2018]
- (Z)-3-((benzyloxy)methyl)-2-(((E)-4-(dimethylamino)benzylidene)hydrazono)thiazolidin-4-one (63.5% inhibition at 0.01 mM; 63.5% inhibition at 0.1 mM); Ostrinia furnacalis [Yang 2018]
- (Z)-3-((benzyloxy)methyl)-2-(((E)-naphthalen-1-ylmethylene)hydrazono) thiazolidin-4-one (85.9% inhibition at 0.1 mM, 35.5% inhibition at 0.01 mM); Ostrinia furnacalis [Yang 2018]
- (Z)-3-((benzyloxy)methyl)-2-(((E)-naphthalen-1-ylmethylene)hydrazono)thiazolidin-4-one (85.9% inhibition at 0.1 mM); Ostrinia furnacalis [Yang 2018]
- (Z)-3-((benzyloxy)methyl)-2-(((E)-naphthalen-2-ylmethylene)hydrazono)thiazolidin-4-one (59.8% inhibition at 0.01 mM; 59.8% inhibition at 0.1 mM); Ostrinia furnacalis [Yang 2018]
- (Z)-3-(4-chlorobenzyl)-2-(((E)-naphthalen-1-yl methylene)hydrazono)thiazolidin-4-one (53.2% inhibition at 0.1 mM); Ostrinia furnacalis [Yang 2018]
- (Z)-3-(4-fluorobenzyl)-2-(((E)-naphthalen-1-yl methylene)hydrazono)thiazolidin-4-one (41.7% inhibition at 0.1 mM); Ostrinia furnacalis [Yang 2018]
- (Z)-3-(cyclobutylmethyl)-2-(((E)-naphthalen-1-ylmethylene)hydrazono)thiazolidin-4-one (9.0% inhibition at 0.1 mM); Ostrinia furnacalis [Yang 2018]
- (Z)-3-(cyclopropylmethyl)-2-(((E)-naphthalen-1-ylmethylene)hydrazono)thiazolidin-4-one (1.0% inhibition at 0.1 mM); Ostrinia furnacalis [Yang 2018]
- (Z)-3-allyl-2-(((E)-naphthalen-1-ylmethylene) hydrazono)thiazolidin-4-one (21.9% inhibition at 0.1 mM); Ostrinia furnacalis [Yang 2018]
- (Z)-3-ethyl-2-(((E)-naphthalen-1-ylmethylene) hydrazono)thiazolidin-4-one (28.1% inhibition at 0.1 mM); Ostrinia furnacalis [Yang 2018]
- 1,1'-(1,3-dioxo-2-phenylpropane-1,3-diyl)bis(2,3-dihydro-1H-indole); Homo sapiens [Tropak 2007a]
- 1,10-phenanthroline (concentration of 1 mM causes 25% inhibition); Turbatrix aceti [Bedi 1984]
- 1,2,3-tris-[1-(2-acetamido-2-deoxy-beta-D-galactopyranosyl-(1->4)-(2-acetamido-2-deoxy-beta-D-glucopyranosyl)-1H-1,2,3-triazol-4-yl)-2-ethyloxy]benzene; Aspergillus versicolor [Bojarova 2019]
- 1,2-dideoxy-2'-butyl-alpha-D-glucopyranoso-[2,1-d]-DELTA2'-thiazoline; Homo sapiens [Macauley 2005]
- 1,2-dideoxy-2'-ethyl-alpha-D-glucopyranoso-[2,1-d]-DELTA2'-thiazoline; Homo sapiens [Macauley 2005]
- 1,2-dideoxy-2'-isobutyl-alpha-D-glucopyranoso-[2,1-d]-DELTA2'-thiazoline; Homo sapiens [Macauley 2005]
- 1,2-dideoxy-2'-isopropyl-alpha-D-glucopyranoso-[2,1-d]-DELTA2'-thiazoline; Homo sapiens [Macauley 2005]
- 1,2-dideoxy-2'-methyl-alpha-D-glucopyranoso-[2,1-d]-DELTA2'-thiazoline (an inhibitor that mimics the oxazoline intermediate proposed in the catalytic mechanism of family 20 glycoside hydrolases, is shown to act as a potent competitive inhibitor. About 17000fold more tightly than GlcNAc); Homo sapiens [Macauley 2005]
- 1,2-dideoxy-2'-pentyl-alpha-D-glucopyranoso-[2,1-d]-DELTA2'-thiazoline; Homo sapiens [Macauley 2005]
- 1,2-dideoxy-2'-propyl-alpha-D-glucopyranoso-[2,1-d]-DELTA2'-thiazoline; Homo sapiens [Macauley 2005]
- 1,3,4,6-tetra-O-acetyl-2-deoxy-2-[3-(1-adamantyl)ureido]-beta-D-glucopyranose (0.1 mM); Trichomonas vaginalis [Sanon 2005]
- 1,3,4,6-tetra-O-acetyl-2-deoxy-2-[3-(2-allyl)thioureido]-beta-D-glucopyranose (0.1 mM); Trichomonas vaginalis [Sanon 2005]
- 1,3,4,6-tetra-O-acetyl-2-deoxy-2-[3-(2-cyclohexyl)ureido]-beta-D-glucopyranose (0.1 mM); Trichomonas vaginalis [Sanon 2005]
- 1,3-bis[3-(1-deoxy-D-glucit-1-yl)ureido]-4-methylbenzene (0.1 mM); Trichomonas vaginalis [Sanon 2005]
- 1,6-bis[3-(1,3,4,6-tetra-O-acetyl-2-deoxy-beta-D-glucopyranos-2-yl)ureido]hexane (0.1 mM); Trichomonas vaginalis [Sanon 2005]
- 1,6-bis{1-[3-(1-deoxy-D-glucit-1-yl)]ureido}hexane (0.1 mM); Trichomonas vaginalis [Sanon 2005]
- 1,8-bis[3-(1,3,4,6-tetra-O-acetyl-2-deoxy-beta-D-glucopyranos-2-yl)ureido]octane (0.1 mM); Trichomonas vaginalis [Sanon 2005]
- 1,9-bis-[3-(2-hydroxyethoxy)ethylthioureido]-nonane (0.1 mM); Trichomonas vaginalis [Sanon 2005]
- 1,9-bis{1-[3-(1-deoxy-D-glucit-1-yl)]thioureido}nonane (0.1 mM); Trichomonas vaginalis [Sanon 2005]
- 1-[2-(1H-benzimidazol-2-yl)phenyl]-3-[4-(benzyloxy)phenyl]urea; Homo sapiens [Tropak 2007a]
- 1-[5-acetyl-2-[4-(ethoxycarbonyl)piperidin-1-yl]phenyl]-1-methyldiazenium; Homo sapiens [Tropak 2007a]
- 1-acetamido-2-deoxy-D-glucono-1,5-lactone; Homo sapiens [Maier 2003]
- 1-deoxy-1-(3-adamantylthioureido)-D-glucitol (0.1 mM); Trichomonas vaginalis [Sanon 2005]
- 1-deoxy-1-(3-cyclohexylureido)-D-glucitol (0.1 mM); Trichomonas vaginalis [Sanon 2005]
- 1-deoxy-1-[3-(1-adamantyl)ureido]-D-glucitol (0.1 mM); Trichomonas vaginalis [Sanon 2005]
- 2,2''-[azanediyldi(ethane-2,1-diyl)]di(1H-benzo[de]isoquinoline-1,3(2H)-dione) (M-31850); Homo sapiens [Shen 2018]
- 2,2'-(iminodiethane-2,1-diyl)bis(1H-benzo[de]isoquinoline-1,3(2H)-dione); Homo sapiens [Tropak 2007a, Tropak 2007b]
- 2-(2-([(4-methoxyphenyl)methyl]amino)ethyl)-1H-benzo[de]isoquinoline-1,3(2H)-dione; Homo sapiens [Shen 2018]
- 2-(2-([(5-methyl-1,3,4-thiadiazol-2-yl)methyl]amino)ethyl)-1H-benzo[de]isoquinoline-1,3(2H)-dione; Homo sapiens [Shen 2018]
- 2-(2-hydroxypropyl)-1H-benzo[de]isoquinoline-1,3(2H)-dione; Homo sapiens [Tropak 2007a]
- 2-(2-pyridin-2-ylethyl)-1H-benzo[de]isoquinoline-1,3(2H)-dione; Homo sapiens [Tropak 2007a]
- 2-(4-chlorobenzyl)-5-methyl-2,6-dihydro-1H-pyrrolo[3,4-d]pyridazin-1-one; Homo sapiens [Tropak 2007a, Tropak 2007b]
- 2-(tetrahydrofuran-2-ylmethyl)-1H-benzo[de]isoquinoline-1,3(2H)-dione; Homo sapiens [Tropak 2007a]
- 2-[(2-acetamido-2-deoxy-beta-D-glucopyranosyl)thio]-N-(81-[5-(1,3-dioxo-1H-benzo[de]isoquinolin-2(3H)-yl)pentyl]-1H-1,2,3-triazol-4-yl]methyl)acetamide (49.1% inhibition at 0.1 mM); Homo sapiens [Dong 2019]
- 2-[(2-acetamido-2-deoxy-beta-D-glucopyranosyl)thio]-N-(81-[5-(1,3-dioxo-1H-benzo[de]isoquinolin-2(3H)-yl)pentyl]-1H-1,2,3-triazol-4-yl]methyl)acetamide (82.8% inhibition at 0.1 mM); Ostrinia furnacalis [Dong 2019]
- 2-[(2-acetamido-2-deoxy-beta-D-glucopyranosyl)thio]-N-([1-[3-(1,3-dioxo-1H-benzo[de]isoquinolin-2(3H)-yl)propyl]-1H-1,2,3-triazol-4-yl]methyl)acetamide (48.7% inhibition at 0.1 mM); Homo sapiens [Dong 2019]
- 2-[(2-acetamido-2-deoxy-beta-D-glucopyranosyl)thio]-N-([1-[3-(1,3-dioxo-1H-benzo[de]isoquinolin-2(3H)-yl)propyl]-1H-1,2,3-triazol-4-yl]methyl)acetamide (83.6% inhibition at 0.1 mM); Ostrinia furnacalis [Dong 2019]
- 2-[(2-acetamido-2-deoxy-beta-D-glucopyranosyl)thio]-N-([1-[4-(1,3-dioxo-1H-benzo[de]isoquinolin-2(3H)-yl)butyl]-1H-1,2,3-triazol-4-yl]methyl)acetamide (42.9% inhibition at 0.1 mM); Homo sapiens [Dong 2019]
- 2-[(2-acetamido-2-deoxy-beta-D-glucopyranosyl)thio]-N-([1-[4-(1,3-dioxo-1H-benzo[de]isoquinolin-2(3H)-yl)butyl]-1H-1,2,3-triazol-4-yl]methyl)acetamide (86.2% inhibition at 0.1 mM); Ostrinia furnacalis [Dong 2019]
- 2-[2-[(2-acetamido-beta-D-glucopyranosyl)thio]ethyl]-1H-benzo[de]isoquinoline-isoquinoline-1,3(2H)-dione; Homo sapiens [Shen 2018]
- 2-[2-[2-[(2-acetamido-beta-D-glucopyranosyl)thio]ethylamino]ethyl]-1H-benzo[de]isoquinoline-1,3(2H)-dione; Homo sapiens [Shen 2018]

References:
[Wheeler 1982] Wheeler, P.R.; Bharadwaj, V.P.; Gregory, D. N-Acetyl-beta-glucosaminidase, beta-glucuronidase and acid phosphatase in Mycobacterium leprae (1982), J. Gen. Microbiol., 128, 1063-1071.
[Izumi 1983] Izumi, T.; Suzuki, K. Neutral beta-N-acetylhexosaminidases of rat brain. Purification and enzymatic and immunological characterization (1983), J. Biol. Chem., 258, 6991-6999.
[Frohwein 1967] Frohwein, Y.Z.; Gatt, S. Isolation of beta-N-acetylhexosaminidase, beta-N-acetylglucosaminidase, and beta-N-acetylgalactosaminidase from calf brain (1967), Biochemistry, 6, 2775-2782.
[Ohtakara 1988] Ohtakara, A. Chitinase and beta-N-acetylhexosaminidase from Pycnoporus cinnabarinus (1988), Methods Enzymol., 161, 462-470.
[DeGaspari 1988] DeGaspari, R.; Li, S.C.; Li, Y.T. A GM2-specific beta-hexosaminidase from the roe of striped mullet (Mugil cephalus) (1988), J. Biol. Chem., 263, 1325-1328.
[Harley 1987] Harley, S.M.; Beevers, L. Isozymes of beta-N-acetylhexosaminidase from pea seeds (Pisum sativum L.) (1987), Plant Physiol., 85, 1118-1122.
[Farooqui 1980] Farooqui, A.A.; Srivastava, P.N. Isolation of beta-N-acetylhexosaminidase from rabbit semen and its role in fertilization (1980), Biochem. J., 191, 827-834.
[Potier 1979] Potier, M.; Teitelbaum, J.; Melancon, S.B.; Dallaire, L. Purification and some properties of liver and brain beta-N-acetyl-hexosaminidase S (1979), Biochim. Biophys. Acta, 566, 80-87.
[Mian 1979] Mian, N.; Herries, D.G.; Cowen, D.M.; Batte, E.A. The multiple forms and kinetic properties of the N-acetyl-beta-D-hexosaminidases from colonic tumours and mucosa of rats treated with 1,2-dimethylhydrazine (1979), Biochem. J., 177, 319-330.
[Bouquelet 1978] Bouquelet, S.; Spik, G. Properties of four molecular forms of N-acetyl-beta-D-hexosaminidase isolated from germinating seeds of fenugreek (Trigonella foenum graecum) (1978), Eur. J. Biochem., 84, 551-559.
[Del Pino 1999] Del Pino, F.B.; Brandelli, A.; Termignoni, C.; Gonzales, J.C.; Henriques, J.A.P.; Dewes, H. Purification and characterization of beta-N-acetylhexosaminidase from bovine tick Boophilus microplus (Ixodide) larvae (1999), Comp. Biochem. Physiol. B, 123, 193-200.
[Keyhani 1996] Keyhani, N.O.; Roseman, S. The chitin catabolic cascade in the marine bacterium Vibrio furnissii: Molecular cloning, isolation, and characterization of a periplasmic beta-N-acetylhexosaminidase (1996), J. Biol. Chem., 271, 33425-33432.
[Geimba 1998] Geimba, M.P.; Riffel, A.; Brandelli, A. Purification and characterization of beta-N-acetylhexosaminidase from the phytopathogenic fungus Bipolaris sorokiniana (1998), J. Appl. Microbiol., 85, 708-714.
[Sakai 1993] Sakai, T.; Nakanishi, Y.; Kato, I. Purification and characterization of beta-N-acetyl-D-hexosaminidase from the mid-gut gland of scallop (Patinopecten yessoensis) (1993), Biosci. Biotechnol. Biochem., 57, 965-968.
[Sakai 1994] Sakai, K.; Narihara, M.; Kasama, Y.; Wakayama, M.; Moriguchi, M. Purification and characterization of thermostable beta-N-acetylhexosaminidase of Bacillus stearothermophilus CH-4 isolated from chitin-containing compost (1994), Appl. Environ. Microbiol., 60, 2911-2915.
[Den Tandt 1991] Den Tandt, W.R.; Scharpe, S. Characteristics of hexosaminidase A in homogenates of white blood cells using methylumbelliferyl-N-acetyl-beta-D-glucosaminide-6-sulphate as substrate (1991), Clin. Chim. Acta, 199, 231-236.
[Koga 1986] Koga, D.; Nakashima, M.; Matsukara, T.; Kimura, S.; Ide, A. Purification and properties of beta-N-acetyl-D-glucosaminidase from alimentary canal of the silkworm, Bombyx mori (1986), Agric. Biol. Chem., 50, 2357-2368.
[Bedi 1984] Bedi, G.S.; Shah, R.H.; Bahl, O.P. Studies on Turbatrix aceti beta-N-acetylglucosaminidase. 1.Purification and physicochemical characterization (1984), Arch. Biochem. Biophys., 233, 237-250.
[Khar 1977] Khar, A.; Anand, S.R. Studies on the glycosidases of semen. Purification and properties of beta-N-acetylglucosaminidase from bull sperm (1977), Biochim. Biophys. Acta, 483, 141-151.
[Yem 1976] Yem, D.W.; Wu, H.C. Purification and properties of beta-N-acetylglucosaminidase from Escherichia coli (1976), J. Bacteriol., 125, 324-331.
[Verpoorte 1974] Verpoorte, J.A. Isolation and characterization of the major beta-N-acetyl-D-glucosaminidase from human plasma (1974), Biochemistry, 13, 793-799.
[Berkeley 1973] Berkeley, R.C.W.; Brewer, S.J.; Ortiz, J.M.; Gillespie, J.B. An exo-beta-N-acetylglucosaminidase from Bacillus subtilis B. Characterization (1973), Biochim. Biophys. Acta, 309, 157-168.
[Verpoorte 1972] Verpoorte, J.A. Purification of two beta-N-acetyl-D-glucosaminidases from beef spleen (1972), J. Biol. Chem., 247, 4787-4793.
[Woollen 1961] Woollen, J.W.; Heymorth, R.; Walker, P.G. Studies on glucosaminidases. 3. Testicular N-acetyl-beta-D-glucosaminidase and N-acetyl-beta-D-galactosaminidase (1961), Biochem. J., 78, 111-116.
[Maier 2003] Maier, T.; Strater, N.; Schuette, C.G.; Klingenstein, R.; Sandhoff, K.; Saenger, W. The X-ray crystal structure of human beta-hexosaminidase B provides new insights into Sandhoff disease (2003), J. Mol. Biol., 328, 669-681.
[Oikawa 2003] Oikawa, A.; Itoh, E.; Ishihara, A.; Iwamura, H. Purification and characterization of beta-N-acetylhexosaminidase from maize seedlings (2003), J. Plant Physiol., 160, 991-999.
[Jagadeesh 2002] Jagadeesh, B.H.; Prabha, T.N. beta-Hexosaminidase, an enzyme from ripening bell capsicum (Capsicum annuum var variata) (2002), Phytochemistry, 61, 295-300.
[Sanon 2005] Sanon, A.; Tournaire-Arellano, C.; El Hage, S.Y.; Bories, C.; Caujolle, R.; Loiseau, P.M. N-acetyl-beta-D-hexosaminidase from Trichomonas vaginalis: substrate specificity and activity of inhibitors (2005), Biomed. Pharmacother., 59, 245-248.
[Mayer 2006] Mayer, C.; Vocadlo, D.J.; Mah, M.; Rupitz, K.; Stoll, D.; Warren, R.A.; Withers, S.G. Characterization of a beta-N-acetylhexosaminidase and a beta-N-acetylglucosaminidase/beta-glucosidase from Cellulomonas fimi (2006), FEBS J., 273, 2929-2941.
[Lemieux 2006] Lemieux, M.J.; Mark, B.L.; Cherney, M.M.; Withers, S.G.; Mahuran, D.J.; James, M.N. Crystallographic Structure of Human beta-Hexosaminidase A: Interpretation of Tay-Sachs Mutations and Loss of G(M2) Ganglioside Hydrolysis (2006), J. Mol. Biol., 359, 913-929.
[Aunpad 2007] Aunpad, R.; Rice, D.W.; Sedelnikova, S.; Panbangred, W. Biochemical characterisation of two forms of halo- and thermo-tolerant chitinase C of Salinivibrio costicola expressed in Escherichia coli (2007), Ann. Microbiol., 57, 249-257.
[Tropak 2007a] Tropak, M.B.; Blanchard, J.E.; Withers, S.G.; Brown, E.D.; Mahuran, D. High-throughput screening for human lysosomal beta-N-acetyl hexosaminidase inhibitors acting as pharmacological chaperones (2007), Chem. Biol., 14, 153-164.
[Tropak 2007b] Tropak, M.B.; Mahuran, D. Lending a helping hand, screening chemical libraries for compounds that enhance beta-hexosaminidase A activity in GM2 gangliosidosis cells (2007), FEBS J., 274, 4951-4961.
[Souza 2008] Souza, D.S.; Grossi-de-Sa, M.F.; Silva, L.P.; Franco, O.L.; Gomes-Junior, J.E.; Oliveira, G.R.; Rocha, T.L.; Magalhaes, C.P.; Marra, B.M.; Grossi-de-Sa, M.; Romano, E.; de Sa, C.M.; Kombrink, E.; Jimenez, A.V.; Abreu, L.R. Identification of a novel beta-N-acetylhexosaminidase (Pcb-NAHA1) from marine Zoanthid Palythoa caribaeorum (Cnidaria, Anthozoa, Zoanthidea) (2008), Protein Expr. Purif., 58, 61-69.
[Dudzik 2008] Dudzik, D.; Knas, M.; Gocal, M.; Borzym-Kluczyk, M.; Szajda, S.D.; Knas-Karaszewska, K.; Tomaszewski, J.; Zwierz, K. Activity of N-acetyl-beta-D-hexosaminidase (HEX) and its isoenzymes A and B in human milk during the first 3 months of breastfeeding (2008), Adv. Med. Sci., 53, 300-304.
[Gutternigg 2009] Gutternigg, M.; Rendic, D.; Voglauer, R.; Iskratsch, T.; Wilson, I.B. Mammalian cells contain a second nucleocytoplasmic hexosaminidase (2009), Biochem. J., 419, 83-90.
[Amorelli 2008] Amorelli, B.; Yang, C.; Rempel, B.; Withers, S.G.; Knapp, S. N-Acetylhexosaminidase inhibitory properties of C-1 homologated GlcNAc- and GalNAc-thiazolines (2008), Bioorg. Med. Chem. Lett., 18, 2944-2947.
[Lan 2008] Lan, X.; Zhang, X.; Kodaira, R.; Zhou, Z.; Shimosaka, M. Gene cloning, expression, and characterization of a second beta-N-acetylglucosaminidase from the chitinolytic bacterium Aeromonas hydrophila strain SUWA-9 (2008), Biosci. Biotechnol. Biochem., 72, 492-498.
[Rountree 2009] Rountree, J.S.; Butters, T.D.; Wormald, M.R.; Boomkamp, S.D.; Dwek, R.A.; Asano, N.; Ikeda, K.; Evinson, E.L.; Nash, R.J.; Fleet, G.W. Design, synthesis, and biological evaluation of enantiomeric beta-N-acetylhexosaminidase inhibitors LABNAc and DABNAc as potential agents against Tay-Sachs and Sandhoff disease (2009), ChemMedChem, 4, 378-392.
[Olszewska 2009] Olszewska, E.; Borzym-Kluczyk, M.; Rzewnicki, I.; Rutkowska, J.; Knas, M.; Rogowski, M.; Waniewska, E.; Wielgosz, R. Hexosaminidase as a new potential marker for larynx cancer (2009), Clin. Biochem., 42, 1187-1189.
[Yang 2008] Yang, Q.; Liu, T.; Liu, F.; Qu, M.; Qian, X. A novel beta-N-acetyl-D-hexosaminidase from the insect Ostrinia furnacalis (Guenee) (2008), FEBS J., 275, 5690-5702.
[Szajda 2008] Szajda, S.D.; Snarska, J.; Jankowska, A.; Puchalski, Z.; Zwierz, K. Isoenzymes A and B of N-acetyl-beta-D-hexosaminidase in serum and urine of patients with pancreatic cancer (2008), Hepatogastroenterology, 55, 695-698.
[Macauley 2005] Macauley, M.S.; Whitworth, G.E.; Debowski, A.W.; Chin, D.; Vocadlo, D.J. O-GlcNAcase uses substrate-assisted catalysis: kinetic analysis and development of highly selective mechanism-inspired inhibitors (2005), J. Biol. Chem., 280, 25313-25322.
[Li 2009] Li, H.; Marcelo, F.; Bello, C.; Vogel, P.; Butters, T.D.; Rauter, A.P.; Zhang, Y.; Sollogoub, M.; Bleriot, Y. Design and synthesis of acetamido tri- and tetra-hydroxyazepanes: potent and selective beta-N-acetylhexosaminidase inhibitors (2009), Bioorg. Med. Chem., 17, 5598-5604.
[Ho 2010] Ho, C.W.; Popat, S.D.; Liu, T.W.; Tsai, K.C.; Ho, M.J.; Chen, W.H.; Yang, A.S.; Lin, C.H. Development of GlcNAc-inspired iminocyclitiols as potent and selective N-acetyl-beta-hexosaminidase inhibitors (2010), Chem. Biol., 5, 489-497.
[Kokuho 2010] Kokuho, T.; Yasukochi, Y.; Watanabe, S.; Inumaru, S. Molecular cloning and expression profile analysis of a novel beta-D-N-acetylhexosaminidase of domestic silkworm (Bombyx mori) (2010), Genes Cells, 15, 525-536.
[Gomes Junior 2010] Gomes Junior, J.E.; Souza, D.S.; Nascimento, R.M.; Lima, A.L.; Melo, J.A.; Rocha, T.L.; Miller, R.N.; Franco, O.L.; Grossi-de-Sa, M.F.; Abreu, L.R. Purification and characterization of a liver-derived beta-N-acetylhexosaminidase from marine mammal Sotalia fluviatilis (2010), Protein J., 29, 188-194.
[Chen 2011] Chen, L.; Chung, Y.; Chang, Y.; Chang, C. Characterisation of a ?-N-acetylhexosaminidase from a commercial papaya latex preparation (2011), Food Chem., 124, 1404-1410.
[Ferrara 2014] Ferrara, M.C.; Cobucci-Ponzano, B.; Carpentieri, A.; Henrissat, B.; Rossi, M.; Amoresano, A.; Moracci, M. The identification and molecular characterization of the first archaeal bifunctional exo-beta-glucosidase/N-acetyl-beta-glucosaminidase demonstrate that family GH116 is made of three functionally distinct subfamilies (2014), Biochim. Biophys. Acta, 1840, 367-377.
[Nguyen 2012] Nguyen, H.A.; Nguyen, T.H.; K?en, V.; Eijsink, V.G.; Haltrich, D.; Peterbauer, C.K. Heterologous expression and characterization of an N-acetyl-beta-D-hexosaminidase from Lactococcus lactis ssp. lactis IL1403 (2012), J. Agric. Food Chem., 60, 3275-3281.
[Bojarova 2019] Bojarova, P.; Kulik, N.; Slamova, K.; Hubalek, M.; Kotik, M.; Cvacka, J.; Pelantova, H.; Kren, V. Selective beta-N-acetylhexosaminidase from Aspergillus versicolor-a tool for producing bioactive carbohydrates (2019), Appl. Microbiol. Biotechnol., 103, 1737-1753 .
[Yang 2018] Yang, H.; Liu, T.; Qi, H.; Huang, Z.; Hao, Z.; Ying, J.; Yang, Q.; Qian, X. Design and synthesis of thiazolylhydrazone derivatives as inhibitors of chitinolytic N-acetyl-beta-D-hexosaminidase (2018), Bioorg. Med. Chem., 26, 5420-5426 .
[Dong 2019] Dong, L.; Shen, S.; Chen, W.; Lu, H.; Xu, D.; Jin, S.; Yang, Q.; Zhang, J. Glycosyl triazoles as novel insect beta-N-acetylhexosaminidase OfHex1 inhibitors Design, synthesis, molecular docking and MD simulations (2019), Bioorg. Med. Chem., 27, 2315-2322 .
[Wang 2018] Wang, M.; Zhang, X.Y.; Guo, R.R.; Cai, Z.P.; Hu, X.C.; Chen, H.; Wei, S.; Voglmeir, J.; Liu, L. Cloning, purification and biochemical characterization of two beta-N-acetylhexosaminidases from the mucin-degrading gut bacterium Akkermansia muciniphila (2018), Carbohydr. Res., 457, 1-7 .
[Sun 2018] Sun, Y.; Zhang, J.; Xiang, J. Molecular characterization and function of beta-N-acetylglucosaminidase from ridgetail white prawn Exopalaemon carinicauda (2018), Gene, 648, 12-20 .
[Wang 2019] Wang, M.; Zheng, F.; Wang, T.; Lyu, Y.M.; Alteen, M.G.; Cai, Z.P.; Cui, Z.L.; Liu, L.; Voglmeir, J. Characterization of Stackebrandtia nassauensis GH 20 beta-hexosaminidase, a versatile biocatalyst for chitobiose degradation (2019), Int. J. Mol. Sci., 20, 1243 .
[Lv 2019] Lv, C.; Gu, T.; Xu, K.; Gu, J.; Li, L.; Liu, X.; Zhang, A.; Gao, S.; Li, W.; Zhao, G. Biochemical characterization of a beta-N-acetylhexosaminidase from Streptomyces alfalfae and its application in the production of N-acetyl-D-glucosamine (2019), J. Biosci. Bioeng., 128, 135-141 .
[Shen 2018] Shen, S.; Chen, W.; Dong, L.; Yang, Q.; Lu, H.; Zhang, J. Design and synthesis of naphthalimide group-bearing thioglycosides as novel beta-N-acetylhexosaminidases inhibitors (2018), J. Enzyme Inhib. Med. Chem., 33, 445-452 .